Opsin transport enabled by dync1li1 Drer
GO-CAM causal activity model. Organism: Danio rerio.
Gene products: dync1li1

Activities:
1. activity of dync1li1 [mutant phenotype: PMID 36682603]
   is causally upstream of or within retinal cone cell apoptotic process [mutant phenotype: PMID 36682603]
2. activity of dync1li1 [mutant phenotype: PMID 36682603]
   is causally upstream of or within opsin transport [mutant phenotype: PMID 36682603]